References for The Lipophilic Bromo-Guanosine Derivative (LBGD) Family (TC 1.D.94)

Das, R.N., Y.P. Kumar, S.A. Kumar, O.M. Schütte, C. Steinem, and J. Dash. (2018). Self-Assembly of a Guanosine Derivative To Form Nanostructures and Transmembrane Channels. Chemistry. [Epub: Ahead of Print]